One subsystem of iHN637, a genome-scale metabolic model of Clostridium ljungdahlii DSM 13528: 2 reactions and 2 genes.

1. Nucleoside triphosphate pyrophosphorylase (ctp), EC 3.6.1.8, 3.6.1.9, 3.6.1.65
   CTP + H2O => CMP + H+ + Diphosphate  (cytosol)
   Genes: CLJU_RS20535
   Rhea 27765, 27763; KEGG R00515; MetaNetX MNXR102053

2. Ribonucleoside-diphosphate reductase (ADP), EC 1.17.4.1
   ADP + Reduced thioredoxin => DADP + H2O + Oxidized thioredoxin  (cytosol)
   Genes: CLJU_RS03365
   KEGG R02017; MetaNetX MNXR104060

Genes: CLJU_RS20535, CLJU_RS03365

Subsystem: Nucelotide Metabolism